Reaction: sulfite + DsrC-disulfide-form = DsrC-persulfides + 3 H2O
Not balanced or not checked.
Compounds:
- sulfite (MNXM726339; chebi:17359), O3S, charge -2, SMILES O=S([O-])[O-]
- DsrC-disulfide-form (MNXM727365; seedM:cpd26984), C6H9N2O2S2*3, charge 1, SMILES [*][NH2+][C@H]1CSSC[C@@H](C([*])=O)N[*]C1=O
- DsrC-persulfides (MNXM739904; seedM:cpd26985), C6H11N2O2S3*3, charge 1, SMILES [*][NH2+][C@@H](CS)C(=O)[*][NH2+][C@@H](CS[S-])C([*])=O
- H2O (WATER; mnx:WATER), H2O, charge 0, SMILES [H]O[H]

The same reaction in each source database:
- ModelSEED: 3 H2O + DsrC-persulfides = 7 H+ + Sulfite + DsrC-disulfide-form

Names: RXN-11944.c
EC numbers: 1.8.99.1 (Deleted entry)
Source identifiers: ModelSEED rxn22254
MetaNetX MNXR176219
